MNXR195488: L amino acid ligase ala gln

Reaction: L-alanine (MNXM1105732) + L-glutamine (MNXM37) + ATP (MNXM3) = Ala Gln (MNXM1369383) + ADP (MNXM40333) + phosphate (MNXM9)
Not balanced or not checked.
EC numbers: 6.3.2.28 (Transferred entry: 6.3.2.49)

The same reaction in each source database:
- BiGG LAAL36 (L amino acid ligase ala gln): ADP C10H12N5O10P2 + H+ + Phosphate + Ala Gln C8H15N3O4 = L-Alanine + ATP C10H12N5O13P3 + L-Glutamine
